Reaction: 3-hydroxy-indole-3-butyryl-CoA = 3-keto-indole-3-butyryl-CoA
Not balanced or not checked.

The same reaction in each source database:
- ModelSEED: 3-hydroxy-indole-3-butyryl-CoA = 2 H+ + 3-keto-indole-3-butyryl-CoA

Names: RXN-9811.c; RXN-9811.x
EC numbers: 1.1.-.-
Source identifiers: ModelSEED rxn28499, ModelSEED rxn28500
MetaNetX MNXR178357
